Organism: Homo sapiens

Subunits
Mitochondrial import inner membrane translocase subunit Tim23 (TIMM23, UniProt O14925). Essential component of the TIM23 complex, a complex that mediates the translocation of transit peptide-containing proteins across the mitochondrial inner membrane.
Mitochondrial import inner membrane translocase subunit TIM50 (TIMM50, UniProt Q3ZCQ8). Essential component of the TIM23 complex, a complex that mediates the translocation of transit peptide-containing proteins across the mitochondrial inner membrane. Has some phosphatase activity in vitro; however such activity may not be relevant in vivo. Isoform 2 may participate in the release of snRNPs and SMN from the Cajal body.

Enzyme or complex: TIM (TIMM23, TIMM50) complex, mitochondrial